apoptosis-associated speck-like protein containing a CARD
KEGG ortholog K12799
Symbol: PYCARD, ASC

Pathways
- Necroptosis (map04217)
- NOD-like receptor signaling pathway (map04621)
- Cytosolic DNA-sensing pathway (map04623)
- C-type lectin receptor signaling pathway (map04625)
- Pathogenic Escherichia coli infection (map05130)
- Shigellosis (map05131)
- Salmonella infection (map05132)
- Pertussis (map05133)
- Legionellosis (map05134)
- Yersinia infection (map05135)
- Influenza A (map05164)
- Lipid and atherosclerosis (map05417)

Genes in model organisms
- Homo sapiens (human): PYCARD
- Mus musculus (house mouse): Pycard
- Rattus norvegicus (rat): Pycard
- Danio rerio (zebrafish): pycard

References
- Masumoto J et al. ASC, a novel 22-kDa protein, aggregates during apoptosis of human promyelocytic leukemia HL-60 cells. J Biol Chem 274:33835-8 (1999) doi:10.1074/jbc.274.48.33835
